Organism: Arabidopsis thaliana
Source: AraCyc 15.0

Reactions in order:
1. S-adenosyl-L-methionine + 5-amino-1-(5-phospho-β-D-ribosyl)imidazole => 4-amino-2-methyl-5-(phosphooxymethyl)pyrimidine + 5'-deoxyadenosine + L-methionine + formate + carbon monoxide + 3 H+ (EC 4.1.99.17)
   enzyme: phosphomethylpyrimidine synthase, encoded by AT2G29630.1; evidence: computational
   enzyme: 4-amino-2-methyl-5-hydroxymethylpyrimidine phosphate synthase, encoded by ThiC (AT2G29630.2); located in chloroplast, chloroplast stroma; evidence: experimental, PMID 18332905
2. 4-amino-2-methyl-5-(phosphooxymethyl)pyrimidine + ATP => 4-amino-2-methyl-5-(diphosphomethyl)pyrimidine + ADP (EC 2.7.4.7)
   enzyme: 4-amino-2-methyl-5-hydroxymethylpyrimidine phosphate kinase, encoded by TH1 (AT1G22940.1); located in chloroplast; evidence: experimental, PMID 17174261

Genes (2): THIC, TH1

Pathway name: 4-amino-2-methyl-5-diphosphomethylpyrimidine biosynthesis

Identifier: PWY-6890
Synonyms: HMP-PP biosynthesis
Pathway class: 4-amino-2-methyl-5-diphosphomethylpyrimidine biosynthesis
Linked pathways: 4-amino-2-methyl-5-(diphosphomethyl)pyrimidine -> thiamine diphosphate biosynthesis IV (eukaryotes); 5-amino-1-(5-phospho-β-D-ribosyl)imidazole -> 5-Aminoimidazole Ribonucleotide Biosynthesis
Evidence: experimental
References: PMID 17174261

Summary:
General Background

Thiamin diphosphate, also known as vitamin B1, is known to play a fundamental role in energy metabolism. It is an essential cofactor for a variety of enzymes such as transketolase, pyruvate dehydrogenase, pyruvate decarboxylase, and α-ketoglutarate dehydrogenase [PMID 15326535]. Its discovery followed from the original early research on the anti-beriberi factor found in rice bran. Beriberi, a neurological disease, was particularly prevalent in Asia, where the refining of rice resulted in the removal of the thiamin-containing husk. Thiamin is synthesized de novo by microorganisms, plants and some lower eukaryotes (e.g. Plasmodium), but not by higher eukaryotes, which must obtain it through their diet.

Thiamin biosynthesis is composed of the separate formation of the pyrimidine and thiazole moieties, which are subsequently coupled to form thiamine phosphate (see for example thiamine diphosphate biosynthesis II (Bacillus)).

About This Pathway

This pathway describes the synthesis of the pyrimidine moiety of thiamin. Starting with 5-amino-1-(5-phospho-β-D-ribosyl)imidazole, an intermdiate in purine biosynthesis, two enzymatic steps, catalyzed by ThiC and ThiD, produce 4-amino-2-methyl-5-(diphosphomethyl)pyrimidine. The first reaction is one of the most complicated rearrangement reactions known. The ThiC enzyme belongs to the radical SAM family, all members of which utilize S-adenosyl-L-methionine (SAM) to generate an 5'-deoxyadenosyl radical that in turn serves as an oxidant for a wide variety of enzymatic reactions [PMID 18953358]. The first stage of catalysis is the reduction of SAM to produce L-methionine and a 5-deoxyadenosyl radical, which is generated at the active site. The radical reacts directly with the substrate to catalyze a complex rearrangement reaction that includes two iterative hydrogen atom abstractions (which necessitates the regeneration of the radical following the first abstraction). C1' and C3' of the substrate, which are not inorporated into the product, are converted to formate and carbon monoxide, respectively [PMID 20886485].

The second enzyme, ThiD, is a simple kinase. It is a bifunctional enzyme, and can also phosphorylate 4-amino-2-methyl-5-pyrimidinemethanol, as a part of a thiamin salvage pathway (see thiamine salvage II) [PMID 14973012].
